(2E,10Z,13Z,16Z,19Z,22Z,25Z)-octacosaheptaenoyl-CoA (cpd40750) in ModelSEED biochemistry

formula C49H72N7O17P3S, charge -4; SMILES CC/C=C\C/C=C\C/C=C\C/C=C\C/C=C\C/C=C\CCCCCC/C=C/C(=O)SCCNC(=O)CCNC(=O)[C@H](O)C(C)(C)COP(=O)([O-])OP(=O)([O-])OC[C@H]1O[C@@H](n2cnc3c(N)ncnc32)[C@H](O)[C@@H]1OP(=O)([O-])[O-]; InChIKey HPQINHSADAKRGK-DSARFXJESA-J

Synonyms: (2E,10Z,13Z,16Z,19Z,22Z,25Z)-octacosaheptaenoyl-coenzyme A(4-); 2trans,10cis,13cis,16cis,19cis,22cis,25cis-octacosaheptaenoyl-CoA(4-); 3'-phosphonatoadenosine 5'-{3-[(3R)-3-hydroxy-4-({3-[(2-{[(2E,10Z,13Z,16Z,19Z,22Z,25Z)-octacosa-2,10,13,16,19,22,25-heptaenoyl]sulfanyl}ethyl)amino]-3-oxopropyl}amino)-2,2-dimethyl-4-oxobutyl] diphosphate}

ChEBI 76495

Formed in:
- (3R)-hydroxy-(10Z,13Z,16Z,19Z,22Z,25Z)-octacosahexaenoyl-CoA <=> H2O + (2E,10Z,13Z,16Z,19Z,22Z,25Z)-octacosaheptaenoyl-CoA (rxn51018)
Consumed in:
- NADPH + H+ + (2E,10Z,13Z,16Z,19Z,22Z,25Z)-octacosaheptaenoyl-CoA => NADP + (10Z,13Z,16Z,19Z,22Z,25Z)-octacosahexaenoyl-CoA (rxn51019)